MNXR123465: trehalose-trans-methoxy-mono-mycolate O-mycolyltransferase

Reaction: alpha,alpha-trehalose + trehalose-trans-methoxy-di-mycolate = 2 trehalose-trans-methoxy-mono-mycolate
Mass and charge balanced.
Compounds:
- alpha,alpha-trehalose (MNXM1364185; chebi:16551), C12H22O11, charge 0, SMILES OC[C@H]1O[C@H](O[C@H]2O[C@H](CO)[C@@H](O)[C@H](O)[C@H]2O)[C@H](O)[C@@H](O)[C@@H]1O
- trehalose-trans-methoxy-di-mycolate (MNXM22164; metacycM:CPD1G-853), C184H358O17, charge 0, SMILES CCCCCCCCCCCCCCCCCCCCCCCCCCC(C(=O)OC[C@H]1O[C@H](O[C@H]2O[C@H](COC(=O)C(CCCCCCCCCCCCCCCCCCCCCCCCCC)[C@H](O)CCCCCCCCCCCCCCCC3CC3C(C)CCCCCCCCCCCCCCCC(OC)C(C)CCCCCCCCCCCCCCCCCC)[C@@H](O)[C@H](O)[C@H]2O)[C@H](O)[C@@H](O)[C@@H]1O)[C@H](O)CCCCCCCCCCCCCCCC1CC1C(C)CCCCCCCCCCCCCCCC(OC)C(C)CCCCCCCCCCCCCCCCCC
- trehalose-trans-methoxy-mono-mycolate (MNXM7835; metacycM:CPD1G-1346), C98H190O14, charge 0, SMILES CCCCCCCCCCCCCCCCCCCCCCCCCCC(C(=O)OC[C@H]1O[C@H](O[C@H]2O[C@H](CO)[C@@H](O)[C@H](O)[C@H]2O)[C@H](O)[C@@H](O)[C@@H]1O)[C@H](O)CCCCCCCCCCCCCCCC1CC1C(C)CCCCCCCCCCCCCCCC(OC)C(C)CCCCCCCCCCCCCCCCCC
EC numbers: 2.3.1; 2.3.1.-

The same reaction in each source database:
- MetaCyc RXN1G-1150 (trehalose-trans-methoxy-mono-mycolate O-mycolyltransferase): 2 trehalose-trans-methoxy-mono-mycolate => trehalose-trans-methoxy-di-mycolate + alpha,alpha-trehalose
- ModelSEED rxn26544 (trehalose-trans-methoxy-mono-mycolate O-mycolyltransferase; RXN1G-1150.c): 2 trehalose-trans-methoxy-mono-mycolate = TRHL + trehalose-trans-methoxy-di-mycolate
- ModelSEED rxn26545 (trehalose-trans-methoxy-mono-mycolate O-mycolyltransferase; RXN1G-1150.p): 2 trehalose-trans-methoxy-mono-mycolate = TRHL + trehalose-trans-methoxy-di-mycolate
